Casp7 activates Smpd1 to repair perforin pores in hepatocytes (Mouse)
GO-CAM causal activity model. Organism: Mus musculus.

Activities in causal order:
1. serine-type endopeptidase activity, enabled by Gzmb [PMID 35705808]
   input: Casp7 [PMID 35705808]
   occurs in: cytoplasm (part of hepatocyte) [PMID 35705808]
   part of: protein maturation (part of granzyme-mediated programmed cell death signaling pathway (part of defense response to bacterium)) [PMID 35705808]
   directly positively regulates (+) step 2 (Prf1 wide pore channel activity) [PMID 35705808]

2. wide pore channel activity, enabled by Prf1 [PMID 35705808]
   input: Casp7 [PMID 35705808]
   occurs in: plasma membrane (part of hepatocyte) [PMID 35705808]
   part of: protein secretion [PMID 35705808]
   directly positively regulates (+) step 3 (Casp7 cysteine-type endopeptidase activity) [PMID 35705808]

3. cysteine-type endopeptidase activity, enabled by Casp7 [PMID 35705808]
   input: Smpd1 [PMID 35705808]
   occurs in: extracellular region (part of hepatocyte) [PMID 35705808]
   part of: protein maturation [PMID 35705808]
   directly positively regulates (+) step 4 (Smpd1 acid sphingomyelin phosphodiesterase activity) [PMID 35705808]

4. acid sphingomyelin phosphodiesterase activity, enabled by Smpd1 [PMID 35705808]
   occurs in: extracellular region (part of hepatocyte) [PMID 35705808]
   output: N-acylsphingosine [PMID 35705808]
   part of: ceramide biosynthetic process (part of plasma membrane repair) [PMID 35705808]

5. wide pore channel activity, enabled by Prf1 [PMID 35705808]
   occurs in: plasma membrane (part of hepatocyte) [PMID 35705808]
   part of: granzyme-mediated programmed cell death signaling pathway [PMID 35705808]
   small-molecule inhibitor (-): N-acylsphingosine

Gene products: Casp7, Gzmb, Prf1, Smpd1